# ACACA, acetyl-CoA carboxylase alpha (Macaca mulatta)

Lipid-related gene in the LIPID MAPS Proteome Database (LMP013683). Gene ID 714218. UniProt F7H9H5.

Map Location: chromosome:16
Cofactor: Note=Biotin. ;
Similarity: Contains ATP-grasp domain.
Similarity: Contains biotin carboxylation domain.
Similarity: Contains biotinyl-binding domain.
KEGG pathways: AMPK signaling pathway; Fatty acid biosynthesis; Fatty acid biosynthesis, initiation; Fatty acid metabolism; Insulin signaling pathway; Metabolic pathways; Propanoate metabolism; Pyruvate metabolism
GO function: ATP binding (IEA); acetyl-CoA carboxylase activity (IEA); biotin carboxylase activity (IEA); metal ion binding (IEA)
GO process: acetyl-CoA metabolic process (IEA); fatty acid biosynthetic process (IEA); lipid homeostasis (IEA); multicellular organismal protein metabolic process (IEA); protein homotetramerization (IEA); tissue homeostasis (IEA)
GO component: cytosol (IEA); extracellular vesicular exosome (IEA); mitochondrion (IEA)
Domains: ATP-grasp fold; ATP-grasp fold, subdomain 1; ATP-grasp fold, subdomain 2; Acetyl-CoA carboxylase, central domain; Acetyl-coenzyme A carboxyltransferase, C-terminal; Acetyl-coenzyme A carboxyltransferase, N-terminal; Biotin carboxylase, C-terminal; Biotin carboxylation domain; Biotin-binding site; Biotin/lipoyl attachment; Carbamoyl-phosphate synthase, large subunit, N-terminal; Carbamoyl-phosphate synthetase large subunit-like, ATP-binding domain; Carboxyl transferase; ClpP/crotonase-like domain; Pre-ATP-grasp domain; Rudiment single hybrid motif; Single hybrid motif